Organism: Homo sapiens

Regulation collected from pathway and interaction resources:
1. [this gene product] ([this gene product]) acts on [this gene product] [CellChatDB; PMID 32694982, 35253643]

Intercellular roles and location: adhesion, cell adhesion, cell surface, cell surface ligand, extracellular, plasma membrane, plasma membrane transmembrane, receptor, transmembrane, transmembrane predicted

Target: PCDHB13
Identifier: Q9Y5F0
Protein name: Protocadherin beta-13